Source: MetaCyc pathway diagram

Processes:
1. pyruvate + coenzyme A <=> acetyl-CoA + formate
   catalysed by: activated 2-ketobutyrate formate-lyase / pyruvate formate-lyase 4; activated pyruvate-formate lyase (inhibited by methacrylate, O2, phosphinate); pyruvate formate lyase activating enzyme [mitochondrion] + pyruvate formate lyase [mitochondrion]; Pfl (inhibited by D-glyceraldehyde 3-phosphate, DHAP); Pfl
2. 2 a reduced ferredoxin [iron-sulfur] cluster + acetyl-CoA + CO2 + H+ <=> coenzyme A + 2 an oxidized ferredoxin [iron-sulfur] cluster + pyruvate
   catalysed by: OFOR (2-oxoacid:ferredoxin oxidoreductase α subunit, 2-oxoacid:ferredoxin oxidoreductase β subunit); pyruvate synthase; pyruvate:ferredoxin oxidoreductase (PorC, PorA, PorD, PorB) (needs or is activated by thiamine diphosphate, a [2Fe-2S] iron-sulfur cluster, a [4Fe-4S] iron-sulfur cluster) (inhibited by nitrite); pyruvate synthase (PorA, PorB, PorD, PorC); pyruvate:ferredoxin oxidoreductase; pyruvate:ferredoxin oxidoreductase (α subunit, β subunit) (needs or is activated by a [4Fe-4S] iron-sulfur cluster, thiamine diphosphate) (inhibited by coenzyme A); pyruvate decarboxylase / pyruvate ferredoxin oxidoreductase (PorD, PorA, PorB, PorG); PfoA (needs or is activated by a [4Fe-4S] iron-sulfur cluster, thiamine diphosphate) (inhibited by acetyl-CoA); pyruvate synthase (PorC, PorD, PorB, PorA); Cre11.g473950.t1.1; pyruvate-ferredoxin oxidoreductase; PfoA (needs or is activated by thiamine diphosphate) (inhibited by coenzyme A); pyruvate:ferredoxin oxidoreductase (PorA, PorD, PorE, PorG, PorB)

Pathway name: reductive monocarboxylic acid cycle

Identifier: PWY-5493
